Immunometabolic interplay in obesity
A guide to understanding endoplasmic reticulum stress in metabolic disorders. Imke L. Lemmer, et al. Mol Metab. 2021 May;47:101169. PMC7887651, F4

Immunometabolic interplay in obesity. In obesity, immune cells and parenchymal cells are in crosstalk as they infiltrate metabolic tissues. Excess fatty acids and glucose are sensed by TLRs on macrophages and trigger an IREα response, which releases pro-inflammatory cytokines. Metabolic disorders are also characterized by the formation of foam cells, which carry a surplus of cholesterol esters and other lipids. Cytokines produced by the immune cells are sensed by parenchymal cells and trigger the activation of stress kinases such as JNK, which are directly linked to insulin resistance. IREα in parenchymal cells is also activated by cytokines and leads to transcription of pro-inflammatory mediators. The cGAS-cGAMP-STING pathway is triggered by HFD and enhances inflammatory responses via NF-κB.

Text mining of the figure suggests these Homo sapiens genes: CAT, IRF3, STAT3, IRS1
Text mining of the figure suggests these Mus musculus genes: Cat, Irf3, Stat3, Irs1
